Fatty acid biosynthesis in Afipia carboxidovorans (strain ATCC 49405 / DSM 1227 / KCTC 32145 / OM5) (Oligotropha carboxidovorans)

Class: Lipid metabolism

Member: Acyl carrier protein, gene acpP (OCAR_6367), UniProt B6JGN3
  Location: Cytoplasm
  Function: Carrier of the growing fatty acid chain in fatty acid biosynthesis.
  Evidence for the pathway: by sequence model
Member: 3-hydroxydecanoyl-[acyl-carrier-protein] dehydratase, gene fabA (OCAR_4497), UniProt B6JCR2, EC 4.2.1.59, 5.3.3.14
  a (3R)-hydroxyacyl-[ACP] = a (2E)-enoyl-[ACP] + H2O [RHEA:13097]
  (3R)-hydroxydecanoyl-[ACP] = (2E)-decenoyl-[ACP] + H2O [RHEA:41860]
  (2E)-decenoyl-[ACP] = (3Z)-decenoyl-[ACP] [RHEA:23568]
  Location: Cytoplasm
  Function: Necessary for the introduction of cis unsaturation into fatty acids. Catalyzes the dehydration of (3R)-3-hydroxydecanoyl-ACP to E-(2)-decenoyl-ACP and then its isomerization to Z-(3)-decenoyl-ACP. Can catalyze the dehydratase reaction for beta-hydroxyacyl-ACPs with saturated chain lengths up to 16:0, being most active on intermediate chain length.
  Evidence for the pathway: by sequence model
